Ly6h (MGI:MGI:1346030)
GO-CAM causal activity model. Organism: Mus musculus.

Annotated activities:
- Ly6h has acetylcholine receptor binding [PMID 26276394]
- Ly6h has acetylcholine receptor inhibitor activity [PMID 26276394]
- Ly6h acts causally upstream of or within acetylcholine receptor signaling pathway [PMID 26276394]